Ranelic acid (INN)
KEGG drug D08467

Properties
- Formula: C12H10N2O8S
- Exact mass: 342.0158
- Mol weight: 342.28

Efficacy
- Osteoporosis agent

Cross-references
- CAS: 135459-90-4
- PubChem: 96025153
- LigandBox: D08467
